MNXR195367: UDP-3-O-acyl-N-acetylglucosamine deacetylase

Reaction: UDP-3-O-[(3R)-3-hydroxytetradecanoyl]-alpha-D-glucosamine + 2 H(+) + acetate = UDP-3-O-(3-hydroxytetradecanoyl)-N-acetyl-beta-glucosamine + H2O
Mass and charge balanced.
EC numbers: 3.5.1.108 (UDP-3-O-acyl-N-acetylglucosamine deacetylase)

The same reaction in each source database:
- SABIO-RK 4257: H2O + UDP-3-O-(3-hydroxytetradecanoyl)-N-acetylglucosamine = Acetate + UDP-3-O-(3-hydroxytetradecanoyl)-D-glucosamine
